Category: Hyperinsulinemic hypoglycemia, familial, 2
Organism: Homo sapiens
Source: DisGeNet, disease

Members (3):
ABCC8, GCK, KCNJ11